Organism: Clostridia-1
Source: RegPrecise 3
Regulator type: Transcription factor
Regulation mode: repressor
Genomes: Clostridium beijerincki NCIMB 8052 (4 genes); Clostridium perfringens ATCC 13124 (4 genes)
Most common sites: ATATGGAACTGGTATCATAT, TTATGAAACTAATTCCATAT, ATATGGAACTGATACCATAT

Regulated gene orthologs, most conserved first:
- scrA (Sucrose specific PTS system, IIABC component (EC 2.7.1.69)): 2 of 2 genomes (Cbei_5012, CPF_1785)
- scrR (Sucrose utilization transcriptional regulator ScrR, LacI family): 2 of 2 genomes (Cbei_5011, CPF_1784)
- scrB (Sucrose-6-phosphate hydrolase (EC 3.2.1.26)): 2 of 2 genomes (Cbei_5010, CPF_1783)
- scrK (Fructokinase (EC 2.7.1.4)): 2 of 2 genomes (Cbei_5009, CPF_1782)

Regulog: ScrR - Clostridia-1
Biological process: Sucrose utilization
Effector: Sucrose-6-phosphate
Regulator family: LacI
